Class: transporter

Ligands:
- Approved drug: bexagliflozin (inhibitor, inhibition; pIC50 5.2; human; PMID 21737266)
- Approved drug: canagliflozin (inhibitor, inhibition, non-selective; pIC50 6.2; human; PMID 22355316)
- Approved drug: dapagliflozin (inhibitor, inhibition, non-selective; pIC50 6.4; human; PMID 21398124)
- Approved drug: empagliflozin (inhibitor, inhibition, non-selective; pIC50 5.1; human; PMID 21985634)
- Approved drug: enavogliflozin (inhibitor, inhibition; pIC50 6.3; human; PMID 32183468)
- Approved drug: ertugliflozin (inhibitor, inhibition; pIC50 5.7; human; PMID 21449606)
- Approved drug: ipragliflozin (inhibitor, inhibition; pIC50 5.7; human; PMID 22139434)
- Approved drug: ipragliflozin (inhibitor, inhibition; pIC50 5.9; mouse; PMID 22139434)
- Approved drug: ipragliflozin (inhibitor, inhibition; pIC50 5.9; rat; PMID 22139434)
- Approved drug: sotagliflozin (inhibitor, inhibition; pIC50 7.4; human; PMID 22739142)
- Approved drug: tofogliflozin (inhibitor, inhibition; pIC50 5.1; human; PMID 22889351)
- licogliflozin (inhibitor, inhibition; pIC50 7.7; human)
- mizagliflozin (inhibitor, inhibition, selective; pKi 7.6; human; PMID 28410751)
- remogliflozin (inhibitor, inhibition, non-selective; pKi 5.3; human; PMID 18583547)
- sergliflozin (inhibitor, inhibition, non-selective; pKi 5.1; human; PMID 17050778)

Target: Sodium/glucose cotransporter 1
Family: Hexose transporter family
Genes: human SLC5A1; mouse Slc5a1; rat Slc5a1